A drug

## Properties
Formula: C17H16ClNO
Exact mass: 285.0920
Mol weight: 285.77

## Efficacy
Antipsychotic

## Diseases
Schizophrenia

## Targets
HTR2A
DRD2

## Pathways of the targets
Neuroactive ligand-receptor interaction (hsa04080)
Serotonergic synapse (hsa04726)
Dopaminergic synapse (hsa04728)

## Metabolism
Enzyme: CYP1A2

## Interactions
CYP inhibition: CYP2D6

## Class
Neuropsychiatric agent
DG01478  Dopamine antagonist
DG01474  Dopamine D2-receptor antagonist
Metabolizing enzyme substrate
DG01892  CYP1A2 substrate
Metabolizing enzyme inhibitor
DG01645  CYP2D6 inhibitor

Name of this drug: Asenapine (INN)
KEGG drug D11769
Also called: Secuado (TN)

## Classification
Anatomical Therapeutic Chemical (ATC) classification > N NERVOUS SYSTEM > N05 PSYCHOLEPTICS > N05A ANTIPSYCHOTICS > N05AH Diazepines, oxazepines, thiazepines and oxepines > N05AH05 Asenapine
USP drug classification > Antipsychotics > 2nd Generation/Atypical > Asenapine
Drug groups > Neuropsychiatric agent > DG01478  Dopamine antagonist > DG01474  Dopamine D2-receptor antagonist > DG03100  Asenapine
Drug groups > Metabolizing enzyme substrate > DG01892  CYP1A2 substrate > DG03100  Asenapine
Drug groups > Metabolizing enzyme inhibitor > DG01645  CYP2D6 inhibitor > DG03100  Asenapine
Target-based classification of drugs > G Protein-coupled receptors > Rhodopsin family > Dopamine > DRD2
Target-based classification of drugs > G Protein-coupled receptors > Rhodopsin family > Serotonin > HTR2A
Drug metabolizing enzymes and transporters [br08309.html] > Drug metabolizing enzymes

## Comment
ATC code: N05AH05
Chemical structure group: DG03100
Product (DG03100): D11769<US> D02995<JP/US>

## Cross-references
CAS: 65576-45-6
PubChem: 405226635
